# allantoate transporter (ER) (3-hydroxy-3-methylglutaryl-CoA transporter, ?, UniProt Z0Z000)

Organism: Arabidopsis thaliana

## Transport
Allantoic acid: Cytosol => Endoplasmic Reticulum; transporter in Endoplasmic Reticulum

## Function
3-hydroxy-3-methylglutaryl-CoA transporter is a predicted transporter localized to the mitochondria inner membrane that is theorized to import 3-hydroxy-3-methylglutaryl-CoA into the mitochondrial matrix from the cytosol.